ATP8B2 (Homo sapiens): relations recorded in Comparative Toxicogenomics Database
Pathway Commons computed the links between genes from records about chemicals. Many just mean that two genes share a chemical or a treatment in the cited papers.

ATP8B2 has its expression controlled by PPARA [PMID 19710929].
ATP8B2 has its state changed by AQP7 [PMID 11972053, 32406909]; AQP9 [PMID 11972053, 19341753, 32406909]; AS3MT [PMID 28537708, 32406909]; CTSL [PMID 23968587, 32406909]; GSTO1 [PMID 16930657, 32406909]; PNP [PMID 12928150, 19248796, 32406909]; SLCO1B1 [PMID 16479312, 32406909].
ATP8B2 is affected by 17alpha-ethynylestradiol [PMID 25064622, 26865667]; 17beta-estradiol [PMID 21185374, 31614463]; 17beta-hydroxy-5alpha-androstan-3-one [PMID 29581250]; 2-methylcholine [PMID 21179406]; 3-chloropropane-1,2-diol [PMID 27732882]; Delta(9)-tetrahydrocannabinol [PMID 29691375]; Resveratrol [PMID 19167446]; T-2 toxin [PMID 31863870]; afimoxifene [PMID 21233418]; all-trans-retinoic acid [PMID 33167477]; aristolochic acid A [PMID 33212167]; arsenite(3-) [PMID 32406909]; benzo[a]pyrene [PMID 27901495]; cadmium atom [PMID 35301059]; chlorpyrifos [PMID 26299976]; coumestrol [PMID 19167446]; cyclosporin A [PMID 20106945, 25562108, 27989131]; deoxynivalenol [PMID 31863870]; diazinon [PMID 22964155]; dicrotophos [PMID 28302478]; estrogen [PMID 21233418]; formaldehyde [PMID 23649840]; genistein [PMID 26865667]; isobutanol [PMID 29432896]; nickel atom [PMID 25583101].
ATP8B2 is affected by nickel sulfate [PMID 22714537]; paracetamol [PMID 22230336]; pirinixic acid [PMID 19710929]; sodium arsenite [PMID 28589171, 34032870]; tris(2-butoxyethyl) phosphate [PMID 29024780]; valproic acid [PMID 23179753, 25064622, 25979313, 29154799].
ATP8B2 is in a complex with G3BP1.